Caption: A schematic, non-mechanistic, diagram of the role of bortezomib (BTZ) and onocolytic viruses (OVs) in the regulation of cell death pathways and the effects of fluctuating BTZ and OVs [,]. OV activities determine cell apoptosis or necroptosis in response to BTZ (yellow triangle-bar on the left). (A) A low BTZ level promotes proteasome activities and leads to upregulation of NFB/Bcl-2 and downregulation of Bax, thereby suppressing apoptosis. (B) A high BTZ level in the absence of OVs suppresses proteasome activities by activating IB, which in turn inhibits the NFB/Bcl-2 complex and up-regulates Bax, leading to apoptosis. (C) In the presence of OVs, the BTZ-induced endoplasmic reticulum (ER) stress pathway is modified: the NFB/Bcl-2 complex is upregulated and the Bax level is downregulated. This also results in upregulation of RIP1, leading to necroptosis. Red arrows on the right indicate the switching behavior between an anti-apoptosis mode in (A) and the apoptosis state in (B) in response to fluctuating BTZ. Blue arrows on the right indicate the switching behavior between a apoptosis mode in (B) and the necroptosis state in (C) in response to fluctuating OVs.
Paper: Synergistic Effects of Bortezomib-OV Therapy and Anti-Invasive Strategies in Glioblastoma: A Mathematical Model. Yangjin Kim, et al. Cancers (Basel). 2019 Feb;11(2):215. PMC6406513, F1
Pathway figure: A schematic, non-mechanistic, diagram of the role of bortezomib (BTZ) and onocolytic viruses (OVs) in the regulation of cell death pathways and the effects of fluctuating BTZ and OVs
